A drug

## Properties
Component: Travoprost, Timolol maleate

## Efficacy
Antiglaucoma

## Interactions
Drug interaction

## Class
Ophthalmic agent
DG03201  Intraocular pressure lowering agent
DG03031  Combination of prostaglandin derivative and beta blocker

This drug is Travoprost and timolol maleate.
KEGG drug D09815
Also called: Duotrav (TN)

## Classification
Anatomical Therapeutic Chemical (ATC) classification > S SENSORY ORGANS > S01 OPHTHALMOLOGICALS > S01E ANTIGLAUCOMA PREPARATIONS AND MIOTICS > S01ED Beta blocking agents > S01ED51 Timolol, combinations
Therapeutic category of drugs in Japan > 1  Agents affecting nervous system and sensory organs > 13  Agents affecting sensory organs > 131  Ophthalmic agents > 1319  Others
Drug groups > Ophthalmic agent > DG03201  Intraocular pressure lowering agent > DG03031  Combination of prostaglandin derivative and beta blocker
Drug classes > Ophthalmic agent > DG03201  Intraocular pressure lowering agent
New drug approvals in Europe [br08329.html] > European public assessment reports (EPAR) authorised medicine

## Comment
Prostaglandin F2alpha derivative / beta-blocker combination
Therapeutic category: 1319
ATC code: S01ED51
Product: D09815<JP>

## Cross-references
PubChem: 124490555
